A human gene variant entry

Variations:
- mutations; OmimVar: 615291

Networks:
- Glycosaminoglycan biosynthesis (nt06029)

Diseases:
- SEMD with joint laxity type (H01494)
- Ehlers-Danlos syndrome, spondylodysplastic type (H02239)

This variant is B3GALT6 mutation.
KEGG variant 126792v1, Homo sapiens
Type: Loss of function
Gene: B3GALT6  beta-1,3-galactosyltransferase 6

References:
- Nakajima M et al. Mutations in B3GALT6, which encodes a glycosaminoglycan linker region enzyme, cause a spectrum of skeletal and connective tissue disorders. Am J Hum Genet 92:927-34 (2013) doi:10.1016/j.ajhg.2013.04.003
